MNXR181157: alcohol dehydrogenase [NAD(P)+]

Reaction: NADH + (2E)-geranial + H(+) = (1R,2S,4S)-neoisodihydrocarveol + NAD(+)
Mass and charge balanced.
Compounds:
- NADH (MNXM10; chebi:57945), C21H27N7O14P2, charge -2, SMILES NC(=O)C1=CN([C@@H]2O[C@H](COP(=O)([O-])OP(=O)([O-])OC[C@H]3O[C@@H](N4C=NC5=C4N=CN=C5N)[C@H](O)[C@@H]3O)[C@@H](O)[C@H]2O)C=CC1
- (2E)-geranial (MNXM1368412; chebi:16980), C10H16O, charge 0, SMILES CC(C)=CCC/C(C)=C/C=O
- H(+) (MNXM1; mnx:PROTON), H, charge 1, SMILES [H+]
- (1R,2S,4S)-neoisodihydrocarveol (MNXM4904; chebi:153), C10H18O, charge 0, SMILES C=C(C)[C@H]1CC[C@@H](C)[C@@H](O)C1
- NAD(+) (MNXM8; chebi:57540), C21H26N7O14P2, charge -1, SMILES NC(=O)C1=CC=C[N+]([C@@H]2O[C@H](COP(=O)([O-])OP(=O)([O-])OC[C@H]3O[C@@H](N4C=NC5=C4N=CN=C5N)[C@H](O)[C@@H]3O)[C@@H](O)[C@H]2O)=C1
EC numbers: 1.1.1.71 (alcohol dehydrogenase [NAD(P)(+)])

The same reaction in each source database:
- ModelSEED rxn35821 (alcohol dehydrogenase [NAD(P)+]; ALCOHOL-DEHYDROGENASE-NADP+-RXN.c.metaexp.CPD-10033_GERANIAL_NAD_NADH; alcohol dehydrogenase [NAD(P)]; alcohol:NAD(P)+ oxidoreductase; aldehyde reductase (NADPH/NADH); retinal reductase): NAD + (1R,2S,4S)- Neoiso-dihydrocarveol = NADH + H+ + Geranial
